SLC2A11: innate immunity interactions
Curated in InnateDB. Organism: Homo sapiens.

SLC2A11 interacts with CREB1 (transcriptional regulation; SLC2A11 dna). electrophoretic mobility supershift assay, monocyte, peripheral blood, PMID 18034423
SLC2A11 interacts with Rps19 (physical association). pull down, PMID 19155217
SLC2A11 interacts with SP1 (transcriptional regulation; SLC2A11 dna). electrophoretic mobility supershift assay, monocyte, peripheral blood, PMID 18034423